caspase-3 (EC 3.4.22.56): catalytic mechanism

Caspase-3 from Homo sapiens is a member of a family of intracellular cysteine proteases that cleave substrates specifically at an aspartic acid residue. Caspases share a high degree of homology, not only within caspases from the same species but also across various species. Caspases control the proteolytic cascade central to the initiation and regulation of apoptosis. Caspase-3 is known as the executioner protease. The inactive form of caspase-3 is procaspase-3. This is activated when the procaspase is cleaved at an aspartate residue in the subunit linker, followed by one or more cleavages that remove the pro-domain.
Reference protein: Caspase-3, CASP3 (P42574) of Homo sapiens (Human)
Reaction: dipeptide (CHEBI:46761) + water (CHEBI:15377) => 2 L-alpha-amino acid (CHEBI:15705)

Catalytic residues:
- Cys163 (Cys285 in PDB 1pau chain A, CATH 3.40.50.1460), main-N: electrostatic stabiliser
- Thr62 (Thr177 in PDB 1pau chain A, CATH 3.40.50.1460): electrostatic stabiliser
- Ser63 (Ser178 in PDB 1pau chain A, CATH 3.40.50.1460): electrostatic stabiliser
- Cys163 (Cys285 in PDB 1pau chain A, CATH 3.40.50.1460): nucleofuge, nucleophile, proton acceptor, proton donor
- Gly122 (Gly238 in PDB 1pau chain A, CATH 3.40.50.1460), main-N: electrostatic stabiliser
- His121 (His237 in PDB 1pau chain A, CATH 3.40.50.1460): electrostatic stabiliser, proton acceptor, proton donor

Mechanism proposal 1 (rating 3 of 3): Cys163 and His121 are thought to exist as a thiolate/imidazolium ion-pair. Upon binding the substrate, protonated His121 deprotonates Cys163. This enables Cys163 to perform nucleophilic attack upon the carbonyl carbon. The tetrahedral oxyanion intermediate is stabilised by the hydrogen bonding to the backbone amide group of Gly122 and Cys163 the oxyanion initiates an elimination resulting in the cleavage of the scissille bond and His121 then protonates the amino group of the N-terminal product. His121 can now deprotonate water to activate it so that it can nucleophilically attack the carbon of the thioester bond. The oxyanion formed will initiate another elimantion and this results in the breaking if the thioester bond and the release of Cys163. Cys163 can then accept a proton from His121 to regenerate the enzyme to its native state.
Step 1. His121 deprotonates Cys163 thus activating it to nucleophilically attack the carbon of the carbonyl of the peptide bond which produces the oxyanion intermediate.
Step 2. The oxyanion initiates an elimantion resulting in the cleavage of the peptide bond. The N-terminal product accepts a proton from His121.
Step 3. His121 deprotonates water activating it so that it can attack the carbon of the thioester bond in a nucleophilic addition.
Step 4. The oxyanion initiates an elimantion resulting in the cleavage of the thioester bond and Sulfur of Cys163 can then accept a proton from His121.
Chemical components: bimolecular nucleophilic addition, overall product formed, native state of enzyme regenerated, unimolecular elimination by the conjugate base, intermediate collapse, overall reactant used, intermediate formation, proton transfer
References: Structural and Functional Analysis of Caspase Active Sites (PMID:12680769); A catalytic mechanism for caspase-1 and for bimodal inhibition of caspase-1 by activated aspartic ketones (PMID:10353641); Catalytic properties of the caspases (PMID:10578173); Reaction mechanism of caspases: insights from QM/MM Car-Parrinello simulations. (PMID:12833545)
